Relations of Homo sapiens CAP1 in Comparative Toxicogenomics Database, through Pathway Commons
Gene-to-gene relations here were derived automatically, often by joining two papers through a shared chemical. They need not mean that one gene acts on the other.

CAP1 has its expression controlled by FGF2 [PMID 37664457].
CAP1 has its state changed by ALDH2 [PMID 20043646, 25263579]; APP [PMID 17964426, 20043646]; BGN [PMID 20043646, 35234341]; CP [PMID 12572680, 20043646]; OGA; OTUB1 [PMID 20043646, 35234341]; SLC7A11 [PMID 20043646, 35234341].
CAP1 is affected by 17beta-estradiol [PMID 21632981]; 2,3,7,8-tetrachlorodibenzodioxine [PMID 21632981, 34747641]; 4,4'-sulfonyldiphenol [PMID 34186270]; 4-hydroxynon-2-enal; Bisphenol B [PMID 34186270]; Cuprizon [PMID 34122009]; FR900359 [PMID 37730182]; N-methyl-4-phenylpyridinium [PMID 24675778, 24806433]; Vitamin E [PMID 19244175]; acrolein [PMID 32699268, 32845096]; aflatoxin B1 [PMID 30157460]; all-trans-retinoic acid [PMID 33167477]; alpha-pinene [PMID 32699268]; aristolochic acid A [PMID 33212167]; benzo[a]pyrene [PMID 27901495, 30157460]; benzo[e]pyrene [PMID 30157460]; bisphenol A [PMID 29275510, 33221593, 34186270]; bisphenol F [PMID 34186270]; chloropicrin [PMID 26352163]; cobalt dichloride [PMID 19320972]; copper(II) oxide [PMID 25470785]; copper(II) sulfate [PMID 19549813]; cyclosporin A [PMID 25562108]; doxorubicin [PMID 29385562]; enzyme inhibitor [PMID 23301498].
CAP1 is affected by haloperidol [PMID 34122009]; ivermectin [PMID 32959892]; lead(0) [PMID 19921347]; methapyrilene [PMID 30157460]; ozone [PMID 32699268, 32845096]; paracetamol [PMID 22230336, 29246445]; ribonucleotide; temozolomide [PMID 31758290]; valproic acid [PMID 23179753, 25979313, 28001369]; volatile organic compound [PMID 32699268].